Transcription factor: BMAL1 (basic helix-loop-helix ARNT like 1)
Species: Homo sapiens
Database: CollecTRI
Content: signed transcription factor to target gene interactions collected from curated and text-mined resources

Activated targets (17):
- BHLHE40 (basic helix-loop-helix family member e40): GEREDB, Pavlidis2021, TRRUST; PMID 14672706, 16267380, 19032342
- BHLHE41 (basic helix-loop-helix family member e41): ExTRI, GEREDB; PMID 15147242, 16267380, 16685415
- CLOCK (clock circadian regulator): ExTRI, GEREDB; PMID 12691740, 16020918, 16507766, 16687287, 16980631, 19341811, 19605937, 22936566
- CRY1 (cryptochrome circadian regulator 1): ExTRI, NTNU curated, SIGNOR, TRRUST; PMID 11441147, 11798163, 14581485, 16628007, 17660446, 18433872, 18728219, 19605937, 20215567, 20817722, 20852621, 22750052 and 1 more
- CRY2 (cryptochrome circadian regulator 2): ExTRI, SIGNOR, TRRUST; PMID 11798163, 14645221, 16628007, 17660446, 20852621, 22750052
- DBP (D-box binding PAR bZIP transcription factor): ExTRI, NTNU curated; PMID 10848603
- EGR1 (early growth response 1): Pavlidis2021; PMID 26471974
- IHH (Indian hedgehog signaling molecule): ExTRI, NTNU curated; PMID 22936800
- LDLR (low density lipoprotein receptor): ExTRI, NTNU curated; PMID 22913986
- NR0B2 (nuclear receptor subfamily 0 group B member 2): ExTRI, NTNU curated; PMID 17204240
- PER1 (period circadian regulator 1): ExTRI, GEREDB, NTNU curated, SIGNOR, TRRUST; PMID 10848603, 11441147, 12032351, 12397359, 15147242, 17660446, 17994337, 19341811, 20106950, 20215567, 20852621, 20930143 and 5 more
- PER2 (period circadian regulator 2): ExTRI, GEREDB, SIGNOR, TRRUST; PMID 11441147, 11798163, 17660446, 19168071, 20215567, 20576619, 20852621, 21960634, 22039518, 22750052, 23469106, 23620290 and 1 more
- PER3 (period circadian regulator 3): ExTRI, GEREDB, SIGNOR, TRRUST; PMID 20215567, 20576619, 20852621, 22750052
- PPARA (peroxisome proliferator activated receptor alpha): ExTRI, GEREDB, SIGNOR; PMID 15828232, 16556735
- SERPINE1 (serpin family E member 1): ExTRI, GEREDB; PMID 12738229, 19168071, 20969520
- TP53 (tumor protein p53): GEREDB; PMID 20576619
- VEGFA (vascular endothelial growth factor A): ExTRI, NTNU curated; PMID 23324349

Repressed targets (3):
- VWF (von Willebrand factor): ExTRI, GEREDB, SIGNOR; PMID 20658528
- NKX2-1 (NK2 homeobox 1): GEREDB; PMID 12122016
- ATF5 (activating transcription factor 5): GEREDB; PMID 17823250

Targets with no sign in the literature, counted as activated by default (39):
- AANAT (aralkylamine N-acetyltransferase): ExTRI; PMID 20345751
- ACOX1 (acyl-CoA oxidase 1): GEREDB; PMID 18317514
- ADCY1 (adenylate cyclase 1): ExTRI; PMID 24048828
- ADRB1 (adrenoceptor beta 1): ExTRI; PMID 17928134
- ANGPTL2 (angiopoietin like 2): ExTRI; PMID 23469106
- ARSL (arylsulfatase L): ExTRI; PMID 16980631
- ATG14 (autophagy related 14): ExTRI; PMID 22992773
- BMAL1 (basic helix-loop-helix ARNT like 1): ExTRI; PMID 11441147, 11798163, 16507766, 16687287, 18946026, 19341811, 19605937, 21479263, 23221024, 24321095
- CCL2 (C-C motif chemokine ligand 2): GEREDB; PMID 17409491
- CDKN1A (cyclin dependent kinase inhibitor 1A): GEREDB; PMID 19351403
- CIART (circadian associated repressor of transcription): ExTRI; PMID 24385426
- CREBBP (CREB binding lysine acetyltransferase): ExTRI; PMID 20930143
- CRYL1 (crystallin lambda 1): ExTRI; PMID 18728219, 19605937, 20817722
- CSNK1E (casein kinase 1 epsilon): ExTRI; PMID 11875063
- DEFB1 (defensin beta 1): ExTRI, GEREDB; PMID 18433872
- DUSP1 (dual specificity phosphatase 1): ExTRI; PMID 17440214
- EP300 (EP300 lysine acetyltransferase): GEREDB; PMID 19922678
- GHRHR (growth hormone releasing hormone receptor): ExTRI; PMID 18332112
- HIF1A (hypoxia inducible factor 1 subunit alpha): ExTRI; PMID 12691740
- HLF (HLF transcription factor, PAR bZIP family member): ExTRI; PMID 9704006
- JUN (Jun proto-oncogene, AP-1 transcription factor subunit): ExTRI; PMID 20930143
- KDM5A (lysine demethylase 5A): ExTRI; PMID 21960634
- KLF10 (KLF transcription factor 10): ExTRI; PMID 20385766
- MAOA (monoamine oxidase A): ExTRI; PMID 18439826
- MBD2 (methyl-CpG binding domain protein 2): ExTRI; PMID 21960634
- MTA1 (metastasis associated 1): ExTRI; PMID 24089055
- MYOD1 (myogenic differentiation 1): ExTRI; PMID 20956306
- NAMPT (nicotinamide phosphoribosyltransferase): GEREDB; PMID 19286518
- NGFR (nerve growth factor receptor): ExTRI; PMID 23785138
- NOCT (nocturnin): ExTRI, GEREDB, Pavlidis2021; PMID 18587630
- NR1D1 (nuclear receptor subfamily 1 group D member 1): ExTRI; PMID 19341811
- PKM (pyruvate kinase M1/2): ExTRI; PMID 17259180
- PRL (prolactin): ExTRI; PMID 15774559
- PSEN2 (presenilin 2): ExTRI; PMID 16887746
- RBP2 (retinol binding protein 2): GEREDB; PMID 18317514
- SIRT1 (sirtuin 1): ExTRI, GEREDB; PMID 19897060, 24089055, 24442997, 25309798
- SLC9A3 (solute carrier family 9 member A3): ExTRI; PMID 15780093
- TSPOAP1 (TSPO associated protein 1): ExTRI; PMID 16556735
- TTF1 (transcription termination factor 1): ExTRI; PMID 12122016
